# nitrile hydratase
EC 4.2.1.84
Class: Lyases > Carbon-oxygen lyases > Hydro-lyases
Systematic name: aliphatic-amide hydro-lyase (nitrile-forming)
Also called: nitrilase (ambiguous); 3-cyanopyridine hydratase; NHase; L-NHase; H-NHase; acrylonitrile hydratase; aliphatic nitrile hydratase; nitrile hydro-lyase

## Reaction
* an aliphatic amide = a nitrile + H2O

## Reactions in KEGG
* Monocarboxylic acid amide <=> Nitrile + H2O (R02828)
* Benzonitrile + H2O <=> Benzamide (R05596)
* Bromoxynil + H2O <=> 3,5-Dibromo-4-hydroxybenzamide (R07780)
* Aliphatic amide <=> Nitrile + H2O (R02826)
* (Indol-3-yl)acetamide <=> 3-Indoleacetonitrile + H2O (R04020)
* Acrylamide <=> Acrylonitrile + H2O (R05379)
* Phenylacetonitrile + H2O <=> 2-Phenylacetamide (R07854)

## Substrates
* aliphatic amide

## Products
* nitrile; H2O

## Pathways
* Fluorobenzoate degradation (map00364)
* Tryptophan metabolism (map00380)
* Aminobenzoate degradation (map00627)
* Styrene degradation (map00643)
* Metabolic pathways (map01100)
* Microbial metabolism in diverse environments (map01120)

## Comment
* Acts on short-chain aliphatic nitriles, converting them into the corresponding amides. Does not act on these amides or on aromatic nitriles. cf. EC 3.5.5.1 nitrilase.

## Orthologs
* nitrile hydratase subunit alpha (nthA, K01721)
* nitrile hydratase subunit beta (nthB, K20807)

## History
* EC 4.2.1.84 created 1989

## References
* Asano Y et al. Microbial degradation of nitrile compounds. 5. Aliphatic nitrile hydratase from Arthrobacter sp J-1. Purification and characterization. Agric Biol Chem 46:1165-1174 (1982)
